Quinoxalines
Mus musculus, Comparative Toxicogenomics Database, MeSH D011810

Interactions in context:
- Quinoxalines analog inhibits the reaction [Antigens results in increased phosphorylation of AKT1 protein] (PMID 21958720)
- Quinoxalines analog inhibits the reaction [Antigens results in increased activity of FYN protein] (PMID 21958720)
- Quinoxalines analog inhibits the reaction [Antigens results in increased expression of IL4 mRNA] (PMID 21958720)
- Quinoxalines analog inhibits the reaction [Antigens results in increased secretion of IL4 protein] (PMID 21958720)
- Quinoxalines analog inhibits the reaction [Antigens results in increased phosphorylation of and results in increased activity of LAT protein] (PMID 21958720)
- Quinoxalines analog affects the reaction [Antigens results in increased activity of LYN protein] (PMID 21958720)
- Quinoxalines analog inhibits the reaction [Antigens results in increased phosphorylation of MAPK1 protein] (PMID 21958720)
- Quinoxalines analog inhibits the reaction [Antigens results in increased phosphorylation of MAPK3 protein] (PMID 21958720)
- Quinoxalines analog inhibits the reaction [Antigens results in increased phosphorylation of and results in increased activity of SYK protein] (PMID 21958720)
- Quinoxalines analog inhibits the reaction [Antigens results in increased expression of TNF mRNA] (PMID 21958720)
- Quinoxalines analog inhibits the reaction [Antigens results in increased secretion of TNF protein] (PMID 21958720)
- XDH protein results in increased oxidation of Quinoxalines (PMID 21939274)
